S-Alkyl-thiohydroximate
KEGG compound C17262
Also called: S-(2-Amino-2-carboxyethyl)-thiohydroximate; S-Thiohydroximoyl-L-cysteine

## Properties
* Formula: C4H7N2O3SR

## Reactions
* Aldoxime + NADPH + Oxygen + L-Cysteine + H+ <=> S-Alkyl-thiohydroximate + NADP+ + 2 H2O (R08685, EC 1.14.-.-)
* S-Alkyl-thiohydroximate + H2O <=> Thiohydroximic acid + Pyruvate + Ammonia (R08686, EC 4.4.1.-)

## Cross-references
* PubChem: 96023669
* ChEBI: 80993
